Sodium iodide symporter (NIS) inhibition and subsequent adverse neurodevelopmental outcomes
Organism: Homo sapiens. WikiPathways WP5737.
Classified as: brain disease pathway; thyroid follicular cell

Molecular Adverse Outcome Pathway for AOP 134, "Sodium Iodide Symporter (NIS) Inhibition and Subsequent Adverse Neurodevelopmental Outcomes in Mammals". Key Event nodes and the relationships between them are from AOP-Wiki RDF 97191db (2026-08-01); the green pathway nodes are the molecular pathways mapped to each Key Event and approved in the molAOP Builder (snapshot 2026-08-13). The source AOP was developed in a non-human species; the mapped molecular pathways are human.

How the pathway is wired:
- KE424: Inhibition, Na+/I- symporter (NIS) leads to KE425: Decrease of Thyroidal iodide
- KE425: Decrease of Thyroidal iodide -- [Thyroxine (thyroid hormone) production]
- KE425: Decrease of Thyroidal iodide leads to KE277: Thyroid hormone synthesis, Decreased
- KE277: Thyroid hormone synthesis, Decreased -- [Thyroxine (thyroid hormone) production]
- KE277: Thyroid hormone synthesis, Decreased leads to KE281: Thyroxine (T4) in serum, Decreased
- KE281: Thyroxine (T4) in serum, Decreased -- [Thyroxine (thyroid hormone) production]
- KE281: Thyroxine (T4) in serum, Decreased leads to KE280: Thyroxine (T4) in neuronal tissue, Decreased
- KE281: Thyroxine (T4) in serum, Decreased leads to KE402: Cognitive function, decreased
- KE280: Thyroxine (T4) in neuronal tissue, Decreased leads to KE756: Hippocampal gene expression, Altered
- KE756: Hippocampal gene expression, Altered -- [Hippocampal synaptogenesis and neurogenesis]
- KE756: Hippocampal gene expression, Altered leads to KE757: Hippocampal anatomy, Altered
- KE757: Hippocampal anatomy, Altered -- [Hippocampal synaptogenesis and neurogenesis]
- KE757: Hippocampal anatomy, Altered -- [Wnt signaling in adult hippocampal neurogenesis]
- KE757: Hippocampal anatomy, Altered leads to KE758: Hippocampal Physiology, Altered
- KE758: Hippocampal Physiology, Altered -- [Complement system in neuronal development and plasticity]
- KE758: Hippocampal Physiology, Altered -- [Hippocampal synaptogenesis and neurogenesis]
- KE758: Hippocampal Physiology, Altered leads to KE402: Cognitive function, decreased

Linked pathways: Hippocampal synaptogenesis and neurogenesis; Complement system in neuronal development and plasticity; Thyroxine (thyroid hormone) production; Wnt signaling in adult hippocampal neurogenesis
Notes on components:
- [Hippocampal synaptogenesis and neurogenesis]: molAOP Builder mapping: high confidence, causative connection; assessment relationship=causative, basis=known, specificity=includes, coverage=keysteps; approved 2026-08-11T11:47:13.295827
- [Complement system in neuronal development and plasticity]: molAOP Builder mapping: medium confidence, other connection; assessment relationship=bidirectional, basis=likely, specificity=includes, coverage=minor; approved 2026-08-11T11:47:07.271097
- [Hippocampal synaptogenesis and neurogenesis]: molAOP Builder mapping: high confidence, causative connection; assessment relationship=causative, basis=likely, specificity=includes, coverage=keysteps; approved 2026-08-11T11:46:57.939346
- [Thyroxine (thyroid hormone) production]: molAOP Builder mapping: high confidence, causative connection; assessment relationship=causative, basis=known, specificity=includes, coverage=keysteps; approved 2026-08-11T11:45:59.439565
- [Hippocampal synaptogenesis and neurogenesis]: molAOP Builder mapping: high confidence, causative connection; assessment relationship=causative, basis=known, specificity=includes, coverage=keysteps; approved 2026-08-11T11:47:17.464664
- [Thyroxine (thyroid hormone) production]: molAOP Builder mapping: high confidence, causative connection; assessment relationship=None, basis=None, specificity=None, coverage=None; approved 2026-03-03T08:48:33.834124
- [Wnt signaling in adult hippocampal neurogenesis]: molAOP Builder mapping: medium confidence, causative connection; assessment relationship=causative, basis=likely, specificity=includes, coverage=minor; approved 2026-08-11T11:47:11.296475
- [Thyroxine (thyroid hormone) production]: molAOP Builder mapping: high confidence, other connection; assessment relationship=bidirectional, basis=known, specificity=specific, coverage=complete; approved 2026-08-10T12:03:55.616057
References:
- Martens M et al. (2022) Providing Adverse Outcome Pathways from the AOP-Wiki in a Semantic Web Format to Increase Usability and Accessibility of the Content Appl In Vitro Toxicol. PMID 35388368
- Martens M et al. (2018) Introducing WikiPathways as a Data-Source to Support Adverse Outcome Pathways for Regulatory Risk Assessment of Chemicals and Nanomaterials Front Genet. PMID 30622555